Isopiperitenone (cpd01540) in ModelSEED biochemistry

formula C10H14O, charge 0, mass 150.0; SMILES C=C(C)[C@@H]1CCC(C)=CC1=O; InChIKey SEZLYIWMVRUIKT-VIFPVBQESA-N

KEGG C02289

Formed in:
- NAD + (-)-trans-Isopiperitenol <=> NADH + H+ + Isopiperitenone (rxn02336, EC 1.1.1.223)
- (+)-cis-Isopulegone => 2 H+ + Isopiperitenone (rxn04279)
Consumed in:
- Isopiperitenone => Piperitenone (rxn02684, EC 5.3.3.11)
- NADPH + H+ + Isopiperitenone <=> NADP + (+)-cis-Isopulegone (rxn14271, EC 1.3.1.82)